L-tryptophan degradation via pyruvate pathway in Haemophilus influenzae

Class: Amino-acid degradation

Sub-pathway: indole and pyruvate from L-tryptophan
Step 1 of 1: Tryptophanase, gene tnaA, UniProt O07674, EC 4.1.99.1
  L-tryptophan + H2O = indole + pyruvate + NH4(+) [RHEA:19553]
  Cofactors: pyridoxal 5'-phosphate
